Automatic matches of the figure's words to Homo sapiens gene names (unchecked): H19, MIR675, MIR141, PTK2, CTNNB1, SMAD3, RUNX2

Caption: Roles of the lncRNA H19 in osteogenic differentiation. H19 regulates the osteogenesis of MSCs through different regulatory mechanisms, including classical mechanisms and signal pathways in the presence or absence of external stimuli. (a) H19 downregulates TGF-β1 through miR-675 and inhibits the phosphorylation of Smad3, suppressing the targeting of HDAC4/5 to the promoter of Runx2. (b) H19, as a precursor of miR-675, produces two mature miRNAs (miR-675-5p and miR-675-3p), which regulate osteogenic differentiation through the Wnt/β-catenin signaling pathway. (c) H19 sponges with miR-22 and miR-141 to promote Wnt/β-catenin/Runx2 expression, thereby enhancing the osteogenic differentiation of MSCs. (d) H19 binds directly to p53 protein, inhibits the activity of downstream targets of p53, and promotes the proliferation of MSCs. (e) The miR-138 sponge, through competitive binding with H19, reduces the inhibition of the PTK2 gene to promote FAK expression and induce the osteogenic differentiation of MSCs
Paper: Involvement of the long noncoding RNA H19 in osteogenic differentiation and bone regeneration. Zimo Zhou, et al. Stem Cell Res Ther. 2021;12:74. PMC7819155, Fig. 2
Pathway figure: Roles of the lncRNA H19 in osteogenic differentiation
